Reaction: Anode (reduced) [side 1] = Anode (reduced) [side 2]
Mass and charge balanced. Transport between compartments.
Compounds:
- Anode (reduced) (MNXM148080; biggM:elar)

The same reaction in each source database:
- BiGG: Anode  (reduced) [model boundary] = Anode  (reduced) [extracellular]

Names: Electrode (reduced) exchange

Source identifiers: BiGG EX_elar_e
MetaNetX MNXR142953
